# Glycerophosphoinositolmonophosphates

SwissLipids class SLM:000389980.
Abbreviation: GPIP
Synonyms: Glycerophosphoinositol monophosphate
Parent class: Glycerophospholipids
ChEBI: CHEBI:83188
Subclasses: Phosphatidylinositol monophosphate